EC 3.4.23.B3: equine infectious anemia virus proteinase (BRENDA) (part 2 of 2)
Reaction: Processing at the authentic HIV-1 PR recognition site and release of the mature p17 matrix and the p24 capsid protein, as a result of the cleavage of the -SQNY-/-PIVQ- cleavage site.

Cloning:
- expression in Escherichia coli; equine infectious anemia virus [Powell 1996]
- expression in Escherichia coli as a Pol precursor protein; equine infectious anemia virus [Rushlow 1992]
- expression of the mutant enzyme I54G in Escherichia coli. The wild-type enzyme does not accumulate in Escherichia coli at a level sufficient for purifying enough material to homogeneity for crystallization; equine infectious anemia virus [Gustchina 1996]
- phylogenetic analysis, comparison to other retroviruses, overview; equine infectious anemia virus [Bagossi 2005]
- the enzyme is encoded in the 5' part of the pol gene, expression as part of the Gag-Pol polyprotein precursor, expression in Escherichia coli; equine infectious anemia virus [Tozser 2004]

Purification:
- native enzyme from virus grown in chronically infected dog thymus cells, ATCC CRL 1430, recombinant enzyme from Escherichia coli by several different steps of ion exchange chromatography; equine infectious anemia virus [Tozser 2004]

Names used:
- the enzyme belongs to the A2 peptidase family; equine infectious anemia virus [Tozser 2004]
- EIAV retropepsin; equine infectious anemia virus [Bagossi 2005, Tozser 2004]
- equine infectious anemia virus retropepsin; equine infectious anemia virus [Bagossi 2005, Tozser 2004]

References:
[Powell 1996] Powell, D.J.; Bur, D.; Wlodawer, A.; Gustchina, A.; Payne, S.L.; Dunn, B.M.; Kay, J. Expression, characterisation and mutagenesis of the aspartic proteinase from equine infectious anaemia virus (1996), Eur. J. Biochem., 241, 664-674.
[Gustchina 1996] Gustchina, A.; Kervinen, J.; Powell, D.J.; Zdanov, A.; Kay, J.; Wlodawer, A. Structure of equine infectious anemia virus proteinase complexed with an inhibitor (1996), Protein Sci., 5, 1453-1465.
[Rushlow 1992] Rushlow, K.; Peng, X.X.; Montelaro, R.C.; Shih, D.S. Expression of the protease gene of equine infectious anemia virus in Escherichia coli: Formation of the mature processed enzyme and specific cleavage of the gag precursor (1992), Virology, 188, 396-401.
[Bagossi 2005] Bagossi, P.; Sperka, T.; Feher, A.; Kadas, J.; Zahuczky, G.; Miklossy, G.; Boross, P.; Toezser, J. Amino acid preferences for a critical substrate binding subsite of retroviral proteases in type 1 cleavage sites (2005), J. Virol., 79, 4213-4218.
[Tozser 2004] Tozser, J.; Menendez-Arias, L.; Oroszlan, S. Equine infectious anemia virus retropepsin (2004), Handbook of Proteolytic Enzymes (Barrett, J. ; Rawlings, N. D. ; Woessner, J. F. , eds. ), 1, 160-163.